Regulon: NtrC regulon
Species: Marinobacter aqueolei
Database: RegPrecise 3
Biological process: Nitrogen assimilation
Effector: Phosphorylated NtrB, signal histidine kinase
Regulator family: Fis
Regulator locus tag: Maqu_0766
Regulog: NtrC - Oceanospirillales/Alteromonadales
Regulator type: Transcription factor
Regulation mode: activator (repressor)
Size: 18 genes in 4 operons
Method: comparative genomics reconstruction; positions are relative to the first gene's start codon

Regulated operons:
Operon urtA-urtB-urtC-urtD-urtE-ureD-ureA-ureB-ureC-ureE-ureF-ureG-ureJ
  Sites: TGCACCAATTGAGGGCG at -201 (score 4.5); CGCACCAATTCATTGCA at -146 (score 4.5)
  urtA (Maqu_3001): Urea ABC transporter, substrate-binding component
  urtB (Maqu_3000): Urea ABC transporter, permease component 1
  urtC (Maqu_2999): Urea ABC transporter, permease component 2
  urtD (Maqu_2998): Urea ABC transporter, ATP-binding component 1
  urtE (Maqu_2997): Urea ABC transporter, ATP-binding component 2
  ureD (Maqu_2996): Urease accessory protein, UreD
  ureA (Maqu_2995): Urease, gamma subunit (EC 3.5.1.5)
  ureB (Maqu_2994): Urease, beta subunit (EC 3.5.1.5)
  ureC (Maqu_2993): Urease, alpha subunit (EC 3.5.1.5)
  ureE (Maqu_2992): Urease accessory protein, UreE
  ureF (Maqu_2991): Urease accessory protein, UreF
  ureG (Maqu_2990): Urease accessory protein, UreG
  ureJ (Maqu_2989): Urease accessory protein, UreJ
Operon ntrB-ntrC
  Site: CGCACCACCATGGTGCA at -211 (score 5.2)
  ntrB (Maqu_0767): Nitrogen regulation protein NR(II) (EC 2.7.3.-)
  ntrC (Maqu_0766): Nitrogen regulation protein NR(I), Fis family
Operon glnA
  Sites: TGCACCATAATTATGCG at -297 (score 4.9); TGCACCACGATGGTGCA at -267 (score 5.4); TGCACTGCAGTGGTGCA at -254 (score 5)
  glnA (Maqu_0769): Glutamine synthetase type I (EC 6.3.1.2)
Operon glnK-amtB
  Site: TGCACCACAACAGTGCA at -208 (score 5.2)
  glnK (Maqu_0523): Nitrogen regulatory protein P-II
  amtB (Maqu_0522): Ammonium transporter
